# H3-4
Organism: Homo sapiens
Identifier: Q16695
Protein name: Histone H3.1t

Regulation collected from pathway and interaction resources:
1. AURKB (Aurora kinase B) acts on H3-4 [HINT, dbPTM; PMID 20593489, 20663916, 21554500, 29340707, 18691976]
2. CBX5 (Chromobox protein homolog 5) activates H3-4 [HINT, HPRD, SIGNOR; PMID 16127177, 18404153, 21029866, 21047797, 19111658]
3. CBX3 (Chromobox protein homolog 3) activates H3-4 [HINT, HPRD, SIGNOR; PMID 16127177, 17540172, 21047797, 19111658]
4. RPS6KA5 (Ribosomal protein S6 kinase alpha-5) acts on H3-4 [HPRD, HPRD-phos, PhosphoPoint, PhosphoSite, SIGNOR, iPTMnet; PMID 10469656, 12773393, 18691976, 20068231]
5. CBX1 (Chromobox protein homolog 1) activates H3-4 [HPRD, SIGNOR, SPIKE; PMID 16127177, 19111658, 18438399]
6. KAT2B (Histone acetyltransferase KAT2B) inhibits H3-4 [HINT, SIGNOR; PMID 11163245, 8684459, 34811519]
7. CHUK (Inhibitor of nuclear factor kappa-B kinase subunit alpha) activates H3-4 [CancerCellMap, HPRD, PhosphoPoint, SPIKE, Wang; PMID 12789342, 2789342]
8. KDM1A (Lysine-specific histone demethylase 1A) activates H3-4 [HINT, HPRD, SIGNOR, SPIKE; PMID 17537733, 15620353]
9. SIRT7 (NAD-dependent protein deacetylase sirtuin-7) activates H3-4 [SIGNOR; PMID 22722849, 30653310]
10. TAF1 (Transcription initiation factor TFIID subunit 1) acts on H3-4 [HPRD, PhosphoPoint, SPIKE; PMID 8980232, 16713569]
11. ASH2L+DPY30+KMT2A+RBBP5+SETD1A+SETD1B+WDR5 complex inhibits H3-4 [SIGNOR; PMID 24680668]
12. ASH2L+DPY30+KMT2C+RBBP5+SETD1A+SETD1B+WDR5 complex inhibits H3-4 [SIGNOR; PMID 34156443]
13. ASH2L+DPY30+KMT2D+RBBP5+SETD1A+SETD1B+WDR5 complex inhibits H3-4 [SIGNOR; PMID 24680668]
14. ASH2L+SETD1A+WDR5 complex inhibits H3-4 [SIGNOR; PMID 12670868]
15. ATXN7+ATXN7L3+ENY2+KAT2A+KAT2B+SGF29+SUPT20H+SUPT3H+SUPT7L+TADA1+TADA2B+TADA3+TAF10+TAF12+TAF1A+TAF2+TAF5L+TAF6L+TAF8+TAF9+TRRAP+USP22 complex inhibits H3-4 [SIGNOR; PMID 34811519]
16. BAZ2B (Bromodomain adjacent to zinc finger domain protein 2B) inhibits H3-4 [SIGNOR; PMID 31999386]
17. CCNC+CDK8+MED12+MED13+MED13L complex inhibits H3-4 [SIGNOR; PMID 18418385]
18. CDK8 (Cyclin-dependent kinase 8) inhibits H3-4 [SIGNOR; PMID 18418385]
19. CSNK2A1+CSNK2B complex inhibits H3-4 [SPIKE; PMID 18438399]
20. DYRK2 (Dual specificity tyrosine-phosphorylation-regulated kinase 2) acts on H3-4 [HPRD, PhosphoPoint; PMID 9748265]
21. EGFR (Epidermal growth factor receptor) acts on H3-4 [CancerCellMap, HPRD, NetPath, PhosphoPoint, Wang; PMID 12577067]
22. HAT1 (Histone acetyltransferase type B catalytic subunit) activates H3-4 [CancerCellMap, Cui2007, Wang; PMID 10911985]
23. HDAC1+MORF4L1+PHF12+SIN3B complex inhibits H3-4 [SIGNOR; PMID 21041483]
24. JMJD1C (Jumonji domain-containing protein 1C) inhibits H3-4 [SIGNOR; PMID 32034158]
25. KAT2A (Histone acetyltransferase KAT2A) inhibits H3-4 [SIGNOR; PMID 34811519]
26. KDM3A (Lysine-specific demethylase 3A) activates H3-4 [SIGNOR; PMID 16603237]
27. KDM3B (Lysine-specific demethylase 3B) inhibits H3-4 [SIGNOR; PMID 16603237]
28. KDM4C (Lysine-specific demethylase 4C) inhibits H3-4 [SIGNOR; PMID 29207681]
29. KDM5A (Lysine-specific demethylase 5A) activates H3-4 [SIGNOR; PMID 30246379]
30. KDM5B (Lysine-specific demethylase 5B) activates H3-4 [SIGNOR; PMID 30246379]
31. KDM5C (Lysine-specific demethylase 5C) activates H3-4 [SIGNOR; PMID 30246379]
32. KDM5D (Lysine-specific demethylase 5D) activates H3-4 [SIGNOR; PMID 30246379]
33. KMT5B (Histone-lysine N-methyltransferase KMT5B) activates H3-4 [SPIKE; PMID 19218832]
34. PHF2 (Lysine-specific demethylase PHF2) activates (majority of sources) or inhibits H3-4 [SIGNOR; PMID 21532585]
35. RPS6KA3 (Ribosomal protein S6 kinase alpha-3) activates H3-4 [CancerCellMap, Cui2007, HPRD, HPRD-phos, PhosphoPoint, PhosphoSite, Wang, iPTMnet; PMID 10436156]
36. RPS6KA4 (Ribosomal protein S6 kinase alpha-4) acts on H3-4 [SIGNOR; PMID 12773393]
37. SETD1B (Histone-lysine N-methyltransferase SETD1B) inhibits H3-4 [SIGNOR; PMID 32546567]
38. SETD5 (Histone-lysine N-methyltransferase SETD5) activates H3-4 [SIGNOR; PMID 31515109]
39. SETDB1 (Histone-lysine N-methyltransferase SETDB1) acts on H3-4 [HPRD, HPRD-phos; PMID 11959841]
40. SETDB2 (Histone-lysine N-methyltransferase SETDB2) activates H3-4 [SIGNOR; PMID 20404330]
41. SLBP (Histone RNA hairpin-binding protein) activates H3-4 [SIGNOR; PMID 19155325]
42. TRPM7 (Transient receptor potential cation channel subfamily M member 7) acts on H3-4 [HPRD, PhosphoPoint; PMID 14594813]
43. Signalling regulators without a cited paper, each acts on H3-4: CAMK2D [iPTMnet]
44. E2F4 (Transcription factor E2F4) regulates transcription of H3-4 [HTRIdb; PMID 17531812]
45. Acetylation at Lys10 by KAT2A [SIGNOR; PMID 34811519]; TAF10 [SIGNOR; PMID 34811519]; SUPT3H [SIGNOR; PMID 34811519]; ATXN7L3 [SIGNOR; PMID 34811519]; TADA2B [SIGNOR; PMID 34811519]; USP22 [SIGNOR; PMID 34811519]; SUPT7L [SIGNOR; PMID 34811519]; TAF1A [SIGNOR; PMID 34811519]; TAF8 [SIGNOR; PMID 34811519]; TAF6L [SIGNOR; PMID 34811519]; TAF5L [SIGNOR; PMID 34811519]; TADA3 [SIGNOR; PMID 34811519]; KAT2B [SIGNOR; PMID 34811519]; ENY2 [SIGNOR; PMID 34811519]; TRRAP [SIGNOR; PMID 34811519]; ATXN7 [SIGNOR; PMID 34811519]; TAF2 [SIGNOR; PMID 34811519]; TAF12 [SIGNOR; PMID 34811519]; TAF9 [SIGNOR; PMID 34811519]; TADA1 [SIGNOR; PMID 34811519]; SGF29 [SIGNOR; PMID 34811519]; SUPT20H [SIGNOR; PMID 34811519]
46. Demethylation at Lys10 by KDM4C [SIGNOR; PMID 29207681]; JMJD1C [SIGNOR; PMID 32034158]; KDM3A [SIGNOR; PMID 16603237]; KDM3B [SIGNOR; PMID 16603237]; PHF2 [SIGNOR; PMID 21532585]
47. Methylation at Lys10 by SETDB1 [HPRD; PMID 11959841]
48. Phosphorylation at Ser11 by RPS6KA5 [HPRD, KEA, PhosphoSite, SIGNOR; PMID 10469656, 12773393]; CDK8 [SIGNOR; PMID 18418385]; RPS6KA4 [SIGNOR; PMID 12773393]; MED13 [SIGNOR; PMID 18418385]; MED13L [SIGNOR; PMID 18418385]; MED12 [SIGNOR; PMID 18418385]; CCNC [SIGNOR; PMID 18418385]; RPS6KA3 [HPRD, KEA, PhosphoSite; PMID 10436156]
49. Acetylation at Lys15 by KAT2A [SIGNOR; PMID 34811519]; TAF10 [SIGNOR; PMID 34811519]; SUPT3H [SIGNOR; PMID 34811519]; ATXN7L3 [SIGNOR; PMID 34811519]; TADA2B [SIGNOR; PMID 34811519]; USP22 [SIGNOR; PMID 34811519]; SUPT7L [SIGNOR; PMID 34811519]; TAF1A [SIGNOR; PMID 34811519]; TAF8 [SIGNOR; PMID 34811519]; TAF6L [SIGNOR; PMID 34811519]; TAF5L [SIGNOR; PMID 34811519]; TADA3 [SIGNOR; PMID 34811519]; KAT2B [SIGNOR; PMID 34811519]; ENY2 [SIGNOR; PMID 34811519]; TRRAP [SIGNOR; PMID 34811519]; ATXN7 [SIGNOR; PMID 34811519]; TAF2 [SIGNOR; PMID 34811519]; TAF12 [SIGNOR; PMID 34811519]; TAF9 [SIGNOR; PMID 34811519]; TADA1 [SIGNOR; PMID 34811519]; SGF29 [SIGNOR; PMID 34811519]; SUPT20H [SIGNOR; PMID 34811519]
50. Deacetylation at Lys19 by SIRT7 [SIGNOR; PMID 22722849]
51. Phosphorylation at Ser29 by RPS6KA5 [HPRD, KEA, PhosphoSite, SIGNOR; PMID 12773393, 18691976, 20068231]; AURKB [dbPTM; PMID 18691976]; RPS6KA4 [SIGNOR; PMID 12773393]
52. Deacetylation at Lys37 by SIRT7 [SIGNOR; PMID 30653310]
53. Demethylation at Lys37 by KDM4C [SIGNOR; PMID 29207681]
54. Methylation at Lys37 by SETD5 [SIGNOR; PMID 31515109]
55. Deacetylation at Lys38 by SIRT7 [SIGNOR; PMID 30653310]
56. Methylation at Lys80 by DOT1L [SIGNOR; PMID 12123582]
57. Binding partners, no direction known: ASF1A [HINT, HPRD; PMID 14718166, 15664198, 17242207]; BRD7 [HPRD, InnateDB; PMID 12489984]; EZH2 [BioGRID, HINT; PMID 21078963, 21190999, 24457600]; GAB2 [Cui2007, Wang]; GRB2 [NetPath, Wang; PMID 12577067]; H3-4 [HINT, HPRD, NetPath; PMID 14993289, 15235609, 20498094, 32869745, 12577067]; H4C6 [DIP, HINT, IntAct; PMID 20498094, 30021884]; ING4 [BioGRID, HINT, Lit-BM-17; PMID 17157298, 20953165]; KAT6A [BioGRID, HINT; PMID 22713874, 23063713, 23431171]; KDM4A [HINT, IntAct, SPIKE; PMID 17567753, 21460794, 25625844]; KPNA1 [HPRD, SPIKE; PMID 11824786, 16713569]; PHF1 [HINT, Lit-BM-17; PMID 23273982, 32869745]; SETD7 [BioGRID, HINT, HPRD; PMID 21273441, 11779497, 11850410, 12372304, 12389038, 12514135, 12540855, 25042802]; UHRF1 [BioGRID, HINT, Lit-BM-17; PMID 23752590, 22100450, 23161542, 27595565, 29395786, 30104358]; WDR5 [HINT, Lit-BM-17; PMID 21124902, 21135039, 24788516, 24793694]

Intercellular roles and location: ecm, intracellular
NetPath pathways: Epidermal growth factor receptor (EGFR); Follicle-stimulating hormone (FSH); Interleukin-4 (IL-4)